# yrzR to yrzQ operon

Organism: Bacillus subtilis 168
Source: SubtiWiki

Genes in order:
1. yrzR (BSU_27469): unknown
2. yrzQ (BSU_27468): unknown

Sigma factor: sigF, sigG
